MNXR204657: reaction in the MetaNetX namespace

Reaction: PMF (MNXM01) [side 1] + D-mannose (MNXM1364107) [side 1] + D-glutamate (MNXM331) [side 2] = PMF (MNXM01) [side 2] + D-mannose (MNXM1364107) [side 2] + D-glutamate (MNXM331) [side 1]
Mass and charge balanced. Transport between compartments.

The same reaction in each source database:
- VMH D_GLUMANt: h [cytosol] + D-Mannose [cytosol] + D-Glutamate [extracellular] => h [extracellular] + D-Glutamate [cytosol] + D-Mannose [extracellular]
- VMH D_GLUMANtpp: h [cytosol] + D-Mannose [cytosol] + D-Glutamate [periplasm] => h [periplasm] + D-Glutamate [cytosol] + D-Mannose [periplasm]
